A KEGG ortholog group

Pathways
  Herpes simplex virus 1 infection (map05168)

Networks
  Herpes simplex virus 1 (HSV-1) (nt06168)
  TLR signaling (nt06517)
  CGAS-STING signaling (nt06520)
  HSV UL41 to cGAS-STING signaling pathway (N00569)
  HSV UL41/UL13 to IFN signaling pathway (N00576)
  HSV UL41 to IFN signaling pathway (N00577)
  HSV UL41 to IFN signaling pathway (N00578)

Functional classification
  KEGG Orthology (KO) > Brite Hierarchies > Viral protein families > Viral proteins
  Viral proteins > dsDNA viruses > Human herpes simplex virus 1/2

Name of this ortholog: Simplexvirus virion host shutoff protein
KEGG ortholog K19447
Symbol: UL41
EC: 3.1.27.-

References
  Jiang Z et al. Herpes Simplex Virus 1 Tegument Protein UL41 Counteracts IFIT3 Antiviral Innate Immunity. J Virol 90:11056-11061 (2016) doi:10.1128/JVI.01672-16
  Trgovcich J et al. Cell surface major histocompatibility complex class II proteins are regulated by the products of the gamma(1)34.5 and U(L)41 genes of herpes simplex virus 1. J Virol 76:6974-86 (2002) doi:10.1128/JVI.76.14.6974-6986.2002
